GPX7 (glutathione peroxidase 7)
Signalling relations curated in SPIKE. Organism: Homo sapiens.

- Interacts with: SGTA (IP) [PMID 16189514, 16713569]; UBQLN4 (IP) [PMID 16713569]